An enzyme

This enzyme is Deleted entry.
EC 2.1.3.4
Class: Transferases > Transferring one-carbon groups > Carboxy- and carbamoyltransferases

Comment:
Deleted entry: malonyl-CoA carboxyltransferase

History:
EC 2.1.3.4 created 1965, deleted 1972
